One subsystem of Ankrah2021 - Genome scale metabolic model of Drosophila gut microbe Acetobacter tropicalis (BioModels MODEL2002040004), a genome-scale metabolic model of Acetobacter tropicalis: 4 reactions and 6 genes.

reaction | equation | compartment | EC | gene rule | PMID
UMP kinase | ATP + UMP ⇌ ADP + UDP | cytoplasm | 2.7.4.14 | AtDm6_0704 or AtDm6_0423 or AtDm6_0751 | -
Nucleoside-diphosphate kinase (ATP:UDP) | ATP + UDP ⇌ ADP + UTP | cytoplasm | 2.7.4.6 | AtDm6_3279 | -
CTP synthase  NH3 | ATP + Ammonium + UTP ⇌ ADP + CTP + 2 H+ + Phosphate | cytoplasm | 6.3.4.2 | AtDm6_3037 or AtDm6_1000 | -
CTP synthase (glutamine) | ATP + L-Glutamine + H2O + UTP → ADP + CTP + L-Glutamate + 2 H+ + Phosphate | cytoplasm | 6.3.4.2 | AtDm6_3037 or AtDm6_1000 | -

Subsystem: Pyrimidine metabolism (UTP and CTP de novo biosynthesis)